Pathway figure: GSK-3Beta-mediated signaling pathways
Paper: Glycogen synthase kinase-3 beta inhibitors as novel cancer treatments and modulators of antitumor immune responses. Ilyas Sahin, et al. Cancer Biol Ther. 2019;20(8):1047-1056. PMC6606036, Figure 1
Candidate Homo sapiens genes, from OCR of the figure and alias matching: WNT1, WNT5A, WNT6, WNT7A, WNT8A, WNT8B, WNT10B, WNT2B, WNT16, WNT2, WNT3, WNT7B, WNT11, WNT9A, WNT9B, WNT4, WNT10A, WNT5B, WNT3A, GSK3B, SNAI1, AKT2, AKT3, AKT1

Caption: GSK-3β-mediated signaling pathways. When the Wnt ligand is present, it inhibits GSK-3β on the target cell, which suppresses β-catenin phosphorylation and makes it stable in cytoplasm. Stable β-catenin translocates into the nucleus promoting transcription of target genes such as c-Myc and cyclin-D. GSK-3β prevents epithelial–mesenchymal transition (EMT) by inhibiting Snail, a repressor of E-cadherin gene. GSK-3β phosphorylates several upstream and downstream components of the PI3K/AKT/mTOR pathway, and AKT can phosphorylate GSK-3β and inhibit its activity.
